MNXR142903: Glycoursodeoxycholate exchange

Reaction: glycoursodeoxycholate (MNXM162410) [side 1] = glycoursodeoxycholate (MNXM162410) [side 2]
Mass and charge balanced. Transport between compartments.
Compounds:
- glycoursodeoxycholate (MNXM162410; chebi:132030), C26H42NO5, charge -1, SMILES C[C@H](CCC(=O)NCC(=O)[O-])[C@H]1CC[C@H]2[C@@H]3[C@@H](O)C[C@@H]4C[C@H](O)CC[C@]4(C)[C@H]3CC[C@]12C

The same reaction in each source database:
- BiGG EX_HC02196_e (Glycoursodeoxycholate exchange): Glycoursodeoxycholate [model boundary] = Glycoursodeoxycholate [extracellular]
- BiGG SK_HC02196_c (Sink for Glycoursodeoxycholate): Glycoursodeoxycholate [model boundary] = Glycoursodeoxycholate [cytosol]
- Rhea 71847: glycoursodeoxycholate(out) = glycoursodeoxycholate(in)
